Relations of Homo sapiens ATP2B1-AS1 in Comparative Toxicogenomics Database, through Pathway Commons
Gene-to-gene relations here were derived automatically, often by joining two papers through a shared chemical. They need not mean that one gene acts on the other.

ATP2B1-AS1 has its expression controlled by NOG [PMID 27188386].
ATP2B1-AS1 is affected by 17beta-estradiol [PMID 31614463]; S-(1,2-dichlorovinyl)-L-cysteine [PMID 35811015]; cisplatin [PMID 27392435]; dieldrin [PMID 31068361]; dorsomorphin [PMID 27188386]; entinostat [PMID 26272509, 27188386]; lipopolysaccharide [PMID 35811015]; mercury dibromide [PMID 26272509, 27188386]; propanal [PMID 26079696]; sodium arsenite [PMID 34032870]; thapsigargin [PMID 29453283]; valproic acid [PMID 25979313, 28001369].